ModelSEED biochemistry: compounds

11beta,17beta-Dihydroxy-9alpha-fluoro-17alpha-methyl-5alpha- androstan-3-one (cpd11029): formula C20H31FO3, charge 0, mass 338.0; SMILES C[C@]1(O)CC[C@H]2[C@@H]3CC[C@H]4CC(=O)CC[C@]4(C)[C@@]3(F)[C@@H](O)C[C@@]21C; InChIKey OFGHFEJLUUXXNZ-XNMNPEGYSA-N; synonyms 11beta,17beta-Dihydroxy-9alpha-fluoro-17alpha-methyl-5alpha-androstan-3-one; KEGG C15338
2alpha,17-Dimethyltestosterone (cpd11030): formula C21H32O2, charge 0, mass 316.0; SMILES C[C@@H]1C[C@@]2(C)C(=CC1=O)CC[C@@H]1[C@@H]2CC[C@@]2(C)[C@H]1CC[C@]2(C)O; InChIKey QLPXACPMYLBLST-BRRPRDELSA-N; synonyms 17alpha,2alpha-Dimethyl-17beta-hydroxy-4-androsten-3-one; KEGG C15339
17-(Trifluorovinyl)-3-(methyl ether)-17beta-estradiol (cpd11031): formula C21H25F3O2, charge 0, mass 366.0; SMILES COc1ccc2c(c1)CC[C@@H]1[C@@H]2CC[C@@]2(C)[C@H]1CC[C@@]2(O)C(F)=C(F)F; InChIKey AWUGBSODAQALNP-JPDLMGPVSA-N; synonyms 20,21,21-Trifluoro-3-methoxy-19-nor-17alpha-pregna-1,3,5(10),20- tetraen-17-ol; 20,21,21-Trifluoro-3-methoxy-19-nor-17alpha-pregna-1,3,5(10),20-tetraen-17-ol; KEGG C15340
Fluorofelbamate (cpd11032): formula C11H13FN2O4, charge 0, mass 256.0; SMILES NC(=O)OCC(F)(COC(N)=O)c1ccccc1; InChIKey ZCDHNOUTBZTCLP-UHFFFAOYSA-N; KEGG C15341
9(11)-Dehydro-2alpha,17-dimethyltestosterone (cpd11033): formula C21H30O2, charge 0, mass 314.0; SMILES C[C@@H]1C[C@@]2(C)C(=CC1=O)CC[C@@H]1C2=CC[C@@]2(C)[C@H]1CC[C@]2(C)O; InChIKey WUWUSCYXVYUKNZ-PDFVNURISA-N; synonyms 17beta-Hydroxy-2alpha,17-dimethyl-4,9(11)-androstadien-3-one; KEGG C15342
HR1917 (cpd11034): formula C26H25Cl2N7O4, charge 0, mass 497.0; SMILES O=C(Nc1ccc(C2=[NH+]CCN2)cc1)c1ccc(C(=O)Nc2ccc(C3=[NH+]CCN3)cc2)c([N+](=O)[O-])c1.[Cl-].[Cl-]; InChIKey QQYQBVHDLFJARZ-UHFFFAOYSA-N; synonyms 4',4''-Di-2-imidazolin-2-yl-2-nitroterephthalanilide dihydrochloride; KEGG C15343
NSC4928 (cpd11035): formula C9H13N5, charge 0, mass 191.0; SMILES CCCCNc1ncnc2[nH]ncc12; InChIKey JWEGHNQHVNZGHA-UHFFFAOYSA-N; synonyms N-Butyl-1H-pyrazolo[3,4-d]pyrimidin-4-amine; KEGG C15344
Androst-5-ene-3beta,17beta-diol 3-tetrahydropyranyl ether (cpd11036): formula C24H38O3, charge 0, mass 374.0; SMILES C[C@]12CC[C@H]3[C@@H](CC=C4C[C@@H](OC5CCCCO5)CC[C@@]43C)[C@@H]1CC[C@@H]2O; InChIKey OEECLXWCHUIMAU-QDWRAYMQSA-N; synonyms 3beta-[(Tetrahydro-2H-pyran-2-yl)oxy]androst-5-en-17beta-ol; KEGG C15345
3beta,17beta-Diacetoxy-5alpha-androstane (cpd11037): formula C23H36O4, charge 0, mass 376.0; SMILES CC(=O)O[C@H]1CC[C@@]2(C)[C@@H](CC[C@@H]3[C@@H]2CC[C@]2(C)[C@@H](OC(C)=O)CC[C@@H]32)C1; InChIKey BQIBBYLXJDSLIR-FTQGCKHGSA-N; synonyms 5alpha-Androstane-3beta,17beta-diol diacetate; KEGG C15346
6-(Isopropylthio)purine (cpd11038): formula C8H10N4S, charge 0, mass 194.0; SMILES CC(C)Sc1ncnc2[nH]cnc12; InChIKey AKRVBASKTIDYRB-UHFFFAOYSA-N; KEGG C15347
6-(Allylthio)purine (cpd11039): formula C8H8N4S, charge 0, mass 192.0; SMILES C=CCSc1ncnc2[nH]cnc12; InChIKey GXEFKTJFALYILZ-UHFFFAOYSA-N; KEGG C15348
4,5alpha-Dihydro-11beta-hydroxy-17-methyltestosterone (cpd11040): formula C20H32O3, charge 0, mass 320.0; SMILES C[C@]12CCC(=O)C[C@@H]1CC[C@@H]1[C@@H]2[C@@H](O)C[C@@]2(C)[C@H]1CC[C@]2(C)O; InChIKey RNPQQCQDRWIESD-CGAVUXQXSA-N; synonyms 11beta,17beta-Dihydroxy-17-methyl-5alpha-androstan-3-one; KEGG C15349
Estra-1,3,5(10)-triene-3,16alpha-diol dipropionate (cpd11041): formula C24H32O4, charge 0, mass 384.0; SMILES CCC(=O)Oc1ccc2c(c1)CC[C@@H]1[C@@H]2CC[C@]2(C)C[C@H](OC(=O)CC)C[C@@H]12; InChIKey SPPGAQTVRFMVLJ-ISPHGWFKSA-N; KEGG C15350
7alpha-Hydroxytestololactone (cpd11042): formula C19H26O4, charge 0, mass 318.0; SMILES C[C@]12CCC(=O)C=C1C[C@@H](O)[C@@H]1[C@@H]2CC[C@]2(C)OC(=O)CC[C@@H]12; InChIKey FOXXEHXXDDNIKJ-GBHAUCNQSA-N; synonyms 7alpha-Hydroxy-D-homo-17a-oxaandrost-4-ene-3,17-dione; KEGG C15351
6-(Dibromomethylene)testosterone (cpd11043): formula C20H26Br2O2, charge 0, mass 458.0; SMILES C[C@]12CC[C@H]3[C@@H](CC(=C(Br)Br)C4=CC(=O)CC[C@@]43C)[C@@H]1CC[C@@H]2O; InChIKey XDDMZNADWGQPRQ-CERPAYOZSA-N; synonyms 6-(Dibromomethylene)-17beta-hydroxyandrost-4-en-3-one; KEGG C15352
17alpha-Methyl-6,7-dehydrotestosterone (cpd11044): formula C20H28O2, charge 0, mass 300.0; SMILES C[C@]12CCC(=O)C=C1C=C[C@@H]1[C@@H]2CC[C@@]2(C)[C@H]1CC[C@]2(C)O; InChIKey BRQAXEKVGOTNJM-HLXURNFRSA-N; synonyms 17alpha-Methyl-17beta-hydroxyandrosta-4,6-dien-3-one; KEGG C15353
17beta-Hydroxy-17-methyl-5alpha-androstane-3,11-dione (cpd11045): formula C20H30O3, charge 0, mass 318.0; SMILES C[C@]12CCC(=O)C[C@@H]1CC[C@@H]1[C@@H]2C(=O)C[C@@]2(C)[C@H]1CC[C@]2(C)O; InChIKey SLGYIGUMKJYZLP-ZBXKYCABSA-N; KEGG C15354
11alpha-Hydroxy-5beta-pregnane-3,20-dione (cpd11046): formula C21H32O3, charge 0, mass 332.0; SMILES CC(=O)[C@H]1CC[C@H]2[C@@H]3CC[C@@H]4CC(=O)CC[C@]4(C)[C@H]3[C@H](O)C[C@]12C; InChIKey XHCCPSKYYJBSAA-JMQWGRHHSA-N; KEGG C15355
17beta-Amino-5alpha-androstan-11beta-ol (cpd11047): formula C19H34NO, charge 1, mass 292.0; SMILES C[C@]12CCCC[C@@H]1CC[C@@H]1[C@@H]2[C@@H](O)C[C@]2(C)[C@@H]([NH3+])CC[C@@H]12; InChIKey OMKYOYBEVIPBMI-YISWTCPOSA-O; KEGG C15356
Cholesta-3,5-dien-7-one (cpd11048): formula C27H42O, charge 0, mass 382.0; SMILES CC(C)CCC[C@@H](C)[C@H]1CC[C@H]2C3C(=O)C=C4C=CCC[C@]4(C)[C@H]3CC[C@]12C; InChIKey TTXJJFWWNDJDNR-IUVLWAHFSA-N; KEGG C15357
4-Chloro-17alpha-methyltestosterone (cpd11049): formula C20H29ClO2, charge 0, mass 336.0; SMILES C[C@]12CCC(=O)C(Cl)=C1CC[C@@H]1[C@@H]2CC[C@@]2(C)[C@H]1CC[C@]2(C)O; InChIKey SOMOGWLYTLQJGT-XMUHMHRVSA-N; synonyms 4-Chloro-17alpha-methyl-17beta-hydroxy-4-androsten-3-one; KEGG C15358
6-(Dibromomethylene)-17beta-hydroxy-androst-4-en-3-one propionate (cpd11050): formula C23H30Br2O3, charge 0, mass 514.0; SMILES CCC(=O)O[C@H]1CC[C@H]2[C@@H]3CC(=C(Br)Br)C4=CC(=O)CC[C@]4(C)[C@H]3CC[C@]12C; InChIKey ZVBFVKPTXOYOHX-WTBQFDOKSA-N; KEGG C15359
Evadol hydrochloride (cpd11051): formula C16H20ClNO3, charge 0, mass 273.0; SMILES COc1ccc(C([NH3+])C(O)c2ccc(OC)cc2)cc1.[Cl-]; InChIKey SBDJVBDJRLFVCL-UHFFFAOYSA-N; synonyms 2-Amino-1,2-bis(p-methoxyphenyl)ethanol hydrochloride; beta-Amino-4-methoxy-alpha-(4-methoxyphenyl)benzeneethanol hydrochloride; KEGG C15360
Descinolone (cpd11052): formula C21H27FO5, charge 0, mass 378.0; SMILES CC(=O)[C@@]1(O)[C@H](O)C[C@H]2[C@@H]3CC=C4CC(=O)C=C[C@]4(C)[C@@]3(F)[C@@H](O)C[C@@]21C; InChIKey GCLUKESAZXYHTD-PMVIMZBYSA-N; synonyms 9-Fluoro-11beta,16alpha,17-trihydroxypregna-1,4-diene-3,20-dione; KEGG C15361
4-Nitroestrone (cpd11053): formula C18H21NO4, charge 0, mass 314.0; SMILES C[C@]12CC[C@@H]3c4ccc(O)c([N+](=O)[O-])c4CC[C@H]3[C@@H]1CCC2=O; InChIKey WNYWRAYXFFPPGN-QDTBLXIISA-N; synonyms 3-Hydroxy-4-nitroestra-1,3,5(10)-trien-17-one; KEGG C15362
6beta,11alpha-Dihydroxyprogesterone (cpd11054): formula C21H30O4, charge 0, mass 346.0; SMILES CC(=O)[C@H]1CC[C@H]2[C@@H]3C[C@@H](O)C4=CC(=O)CC[C@]4(C)[C@H]3[C@H](O)C[C@]12C; InChIKey KDHBHXVDYRGRDL-KDZLLLCRSA-N; synonyms 6beta,11alpha-Dihydroxypregn-4-ene-3,20-dione; KEGG C15363
15alpha-Hydroxyprogesterone (cpd11055): formula C21H30O3, charge 0, mass 330.0; SMILES CC(=O)[C@H]1C[C@H](O)[C@H]2[C@@H]3CC=C4CC(=O)CC[C@]4(C)[C@H]3CC[C@@]21C; InChIKey RPMLFWFVTZLLSP-UOUVBWGTSA-N; synonyms 15alpha-Hydroxypregn-4-ene-3,20-dione; KEGG C15364
4-Pregnene-16alpha,21-diol-3,20-dione (cpd11056): formula C21H30O4, charge 0, mass 346.0; SMILES C[C@]12CC[C@H]3[C@@H](CC=C4CC(=O)CC[C@@]43C)[C@@H]1C[C@@H](O)[C@@H]2C(=O)CO; InChIKey HVOVNLYADVMZBQ-ROVFHEEESA-N; synonyms 16alpha,21-Dihydroxypregn-4-ene-3,20-dione; KEGG C15365
Estrone 16-oxime (cpd11057): formula C18H21NO3, charge 0, mass 299.0; SMILES C[C@]12CC[C@@H]3c4ccc(O)cc4CC[C@H]3[C@@H]1C/C(=N\O)C2=O; InChIKey IRFSYLYJKJQLIR-VGSXEYKCSA-N; synonyms 3-Hydroxyestra-1,3,5(10)-triene-16,17-dione 16-oxime; KEGG C15366
3beta-Methoxyandrost-5-en-16beta-ol (cpd11058): formula C20H32O2, charge 0, mass 304.0; SMILES CO[C@H]1CC[C@@]2(C)C(=CC[C@H]3[C@@H]4C[C@H](O)C[C@@]4(C)CC[C@@H]32)C1; InChIKey OUMKTFKBXXEGOM-ZPNXQJJCSA-N; KEGG C15367
Pregnanetriolone (cpd11059): formula C21H34O4, charge 0, mass 350.0; SMILES C[C@H](O)[C@@]1(O)CC[C@H]2[C@@H]3CC[C@@H]4C[C@H](O)CC[C@]4(C)[C@H]3C(=O)C[C@@]21C; InChIKey WKFXHNDWEHDGQD-ZQRGSSBZSA-N; synonyms (3alpha,5beta,20S)-3,17,20-Trihydroxypregnan-11-one; 5beta-Pregnane-3alpha,17alpha,20alpha-triol-11-one; KEGG C15368
9alpha-Fluoro-11beta-hydroxy-2alpha-methylprogesterone (cpd11060): formula C22H31FO3, charge 0, mass 362.0; SMILES CC(=O)[C@H]1CC[C@H]2[C@@H]3CC=C4CC(=O)[C@H](C)C[C@]4(C)[C@@]3(F)[C@@H](O)C[C@]12C; InChIKey JXNWMTYJISDJTP-AJMINZBYSA-N; synonyms 9alpha-Fluoro-11beta-hydroxy-2alpha-methyl-4-pregnene-3,20-dione; KEGG C15369
16,17-(3',2'-Quinolino)androst-5-en-3beta-ol (cpd11061): formula C26H31NO, charge 0, mass 373.0; SMILES C[C@]12CC[C@H](O)CC1=CC[C@@H]1[C@@H]2CC[C@]2(C)c3nc4ccccc4cc3C[C@@H]12; InChIKey FBJRIAWDMVBAAE-RACKXPAOSA-N; synonyms Androsta-5,16-dieno[17,16-b]quinolin-3beta-ol; KEGG C15370
9-Bromo-17beta-hydroxy-17-methylandrost-4-ene-3,11-dione (cpd11062): formula C20H27BrO3, charge 0, mass 395.0; SMILES C[C@]1(O)CC[C@H]2[C@@H]3CC=C4CC(=O)CC[C@]4(C)[C@@]3(Br)C(=O)C[C@@]21C; InChIKey NNPKYYGIHKYTQV-MWTXUKJESA-N; KEGG C15371
11alpha-Hydroxytestosterone diacetate (cpd11063): formula C23H32O5, charge 0, mass 388.0; SMILES CC(=O)O[C@H]1CC[C@H]2[C@@H]3CC=C4CC(=O)CC[C@]4(C)[C@H]3[C@H](OC(C)=O)C[C@]12C; InChIKey BFFAAHVFTZUERX-CXJHFUFTSA-N; synonyms 11alpha,17beta-Dihydroxyandrost-4-en-3-one diacetate; 11alpha,17beta-dihydroxyandrost-4-en-3-one diacetate; KEGG C15372
5alpha-Androstan-17beta-ol propionate (cpd11064): formula C22H36O2, charge 0, mass 332.0; SMILES CCC(=O)O[C@H]1CC[C@H]2[C@@H]3CC[C@H]4CCCC[C@]4(C)[C@H]3CC[C@]12C; InChIKey LBGCQMWKTKHISP-WZYQIZRJSA-N; KEGG C15373
7alpha-Methyltestosterone propionate (cpd11065): formula C23H34O3, charge 0, mass 358.0; SMILES CCC(=O)O[C@H]1CC[C@H]2[C@@H]3[C@H](C)C=C4CC(=O)CC[C@]4(C)[C@H]3CC[C@]12C; InChIKey HJHIZEHLUNRMBA-UXPCPDBYSA-N; synonyms 17beta-Hydroxy-7alpha-methylandrost-4-en-3-one propionate; KEGG C15374
Apocholic acid (cpd11066): formula C24H37O4, charge -1, mass 389.0; SMILES C[C@H](CCC(=O)[O-])[C@H]1CCC2=C3CC[C@@H]4C[C@H](O)CC[C@]4(C)[C@H]3C[C@H](O)[C@@]21C; InChIKey XWJTYEGVQBFZHI-IMPNNSMHSA-M; synonyms 3alpha,12alpha-Dihydroxy-5beta-chol-8(14)-en-24-oic acid; KEGG C15375
17alpha-Methyl-5alpha-androstane-3alpha,17beta-diol (cpd11067): formula C20H34O2, charge 0, mass 306.0; SMILES C[C@]12CC[C@@H](O)C[C@@H]1CC[C@@H]1[C@@H]2CC[C@@]2(C)[C@H]1CC[C@]2(C)O; InChIKey QGKQXZFZOIQFBI-XSWYFRFISA-N; KEGG C15376
B-Norcholesterol (cpd11069): formula C26H44O, charge 0, mass 372.0; SMILES CC(C)CCC[C@@H](C)[C@H]1CC[C@H]2[C@@H]3C=C4C[C@@H](O)CC[C@]4(C)[C@H]3CC[C@]12C; InChIKey WEZNLBQEKWESKA-XSLNCIIRSA-N; synonyms 3beta-Hydroxy-B-norcholest-5-ene; KEGG C15378
3beta-Hydroxylanostane-7,11-dione acetate (cpd11070): formula C32H52O4, charge 0, mass 500.0; SMILES CC(=O)O[C@H]1CC[C@]2(C)[C@H]3C(=O)C[C@]4(C)[C@@H]([C@H](C)CCCC(C)C)CC[C@@]4(C)[C@@H]3C(=O)C[C@H]2C1(C)C; InChIKey WFKYHSDKVGOEMG-BYOCFGTCSA-N; KEGG C15379
9-Fluoro-11beta,16alpha-dihydroxypregn-4-ene-3,20-dione (cpd11071): formula C21H29FO4, charge 0, mass 364.0; SMILES CC(=O)[C@H]1[C@H](O)C[C@H]2[C@@H]3CC=C4CC(=O)CC[C@]4(C)[C@@]3(F)[C@@H](O)C[C@@]21C; InChIKey XNGOINCGENHLKA-FJCZRMHDSA-N; KEGG C15380
6alpha,9-Difluoro-11beta-hydroxyprogesterone (cpd11072): formula C21H28F2O3, charge 0, mass 366.0; SMILES CC(=O)[C@H]1CC[C@H]2[C@@H]3C[C@H](F)C4=CC(=O)CC[C@]4(C)[C@@]3(F)[C@@H](O)C[C@]12C; InChIKey GAMLTIKHOQMWBH-WHDPAWKTSA-N; synonyms 6alpha,9-Difluoro-11beta-hydroxypregn-4-ene-3,20-dione; KEGG C15381
Estra-1,3,5(10)-triene-3,6alpha,17beta-triol triacetate (cpd11073): formula C24H30O6, charge 0, mass 414.0; SMILES CC(=O)Oc1ccc2c(c1)[C@@H](OC(C)=O)C[C@@H]1[C@@H]2CC[C@]2(C)[C@@H](OC(C)=O)CC[C@@H]12; InChIKey LMXGPAGGDXVARU-ULHSUKCYSA-N; KEGG C15382
3-Phenyl-5-ureido-1,2,4-triazole (cpd11074): formula C9H9N5O, charge 0, mass 203.0; SMILES NC(=O)Nc1n[nH]c(-c2ccccc2)n1; InChIKey RUQGXFJIPMDCFD-UHFFFAOYSA-N; synonyms (5-Phenyl-1,2,4-triazol-3-yl)urea; KEGG C15383